Caption: Biosynthetic pathway of gentamicin
Paper: The bifunctional enzyme, GenB4, catalyzes the last step of gentamicin 3′,4′-di-deoxygenation via reduction and transamination activities. Xiaotang Chen, et al. Microb Cell Fact. 2020;19:62. PMC7063804, F1
Pathway figure: Biosynthetic pathway of gentamicin
